RHEA:78175: all-trans-retinol + a 1,2-diacyl-sn-glycero-3-phosphocholine = an all-trans-retinyl ester + a 2-acyl-sn-glycero-3-phosphocholine

Participants:
- all-trans-retinol: CHEBI:17336; formula C20H30O, charge 0; SMILES CC1=C(/C=C/C(C)=C/C=C/C(C)=C/CO)C(C)(C)CCC1
- a 1,2-diacyl-sn-glycero-3-phosphocholine [1,2-diacyl-sn-glycero-3-phosphocholine]: CHEBI:57643; formula C10H18NO8PR2, charge 0; SMILES [1*]C(=O)OC[C@H](COP(=O)([O-])OCC[N+](C)(C)C)OC([2*])=O
- an all-trans-retinyl ester [all-trans-retinyl ester]: CHEBI:63410; formula C21H29O2R, charge 0; SMILES *C(=O)OC/C=C(C)/C=C/C=C(C)/C=C/C1=C(C)CCCC1(C)C
- a 2-acyl-sn-glycero-3-phosphocholine [2-acyl-sn-glycero-3-phosphocholine]: CHEBI:57875; formula C9H19NO7PR, charge 0; SMILES [1*]C(=O)O[C@H](CO)COP(=O)([O-])OCC[N+](C)(C)C
Reaction SMILES (left to right): CC1=C(/C=C/C(C)=C/C=C/C(C)=C/CO)C(C)(C)CCC1.[1*]C(=O)OC[C@]([H])(COP(=O)([O-])OCC[N+](C)(C)C)OC([2*])=O>>*C(=O)OC/C=C(C)/C=C/C=C(C)/C=C/C1=C(C)CCCC1(C)C.[1*]C(=O)O[C@H](CO)COP(=O)([O-])OCC[N+](C)(C)C
Status: approved, chemically balanced.
General form of 1 reaction(s):
- all-trans-retinol + 1,2-dihexadecanoyl-sn-glycero-3-phosphocholine = all-trans-retinyl hexadecanoate + 2-hexadecanoyl-sn-glycero-3-phosphocholine (RHEA:43904)

Literature: PMID:2722827
